# OAF1 regulon

Organism: Saccharomyces cerevisiae S288C
Source: Gene Ontology annotations (SGD)

Activated targets (3):
- POT1 (S000001422), acetyl-CoA C-acyltransferase: target of RNA polymerase II cis-regulatory region sequence-specific DNA binding, direct assay, during or as part of cellular response to oleic acid, PMID 9288897; target of RNA polymerase II cis-regulatory region sequence-specific DNA binding, mutant phenotype, during or as part of cellular response to oleic acid, PMID 9288897; target of DNA-binding transcription activator activity, RNA polymerase II-specific, direct assay, during or as part of cellular response to oleic acid, PMID 10428786; target of DNA-binding transcription activator activity, RNA polymerase II-specific, mutant phenotype, during or as part of cellular response to oleic acid, PMID 10428786; target of positive regulation of transcription by RNA polymerase II, mutant phenotype, PMID 8972187
- POX1 (S000003173), acyl-CoA oxidase: target of RNA polymerase II cis-regulatory region sequence-specific DNA binding, direct assay, during or as part of cellular response to oleic acid, PMID 9288897; target of RNA polymerase II cis-regulatory region sequence-specific DNA binding, mutant phenotype, during or as part of cellular response to oleic acid, PMID 9288897; target of DNA-binding transcription activator activity, RNA polymerase II-specific, mutant phenotype, during or as part of cellular response to oleic acid, PMID 8972187; target of positive regulation of transcription by RNA polymerase II, mutant phenotype, PMID 8972187
- CTA1 (S000002664), catalase A: target of DNA-binding transcription activator activity, RNA polymerase II-specific, direct assay, during or as part of cellular response to oleic acid, PMID 10428786; target of DNA-binding transcription activator activity, RNA polymerase II-specific, mutant phenotype, during or as part of cellular response to oleic acid, PMID 10428786

Regulator gene: S000000048, oleate-activated transcription factor OAF1
